COVID-19 and hemolysis, elevated liver enzymes and thrombocytopenia syndrome in pregnant women - association or causation?
COVID-19 and hemolysis, elevated liver enzymes and thrombocytopenia syndrome in pregnant women - association or causation?. Prashant Nasa, et al. World J Virol. 2022 Sep 25;11(5):310-320. PMC9523323, F3

Pathophysiological linkage between coronavirus disease 2019 and Hemolysis, elevated liver enzymes and low platelets syndrome. The binding of severe acute respiratory syndrome coronavirus 2 to angiotensin converting enzyme 2 (ACE2) allows its entry to host cells and, subsequently, downregulation. ACE2 also converts angiotensin II (ATII) to angiotensin 1-7. The downregulation of ACE2 increases the concentration of AT II, which causes activation of the p38 mitogen activated protein kinase (MAPK) pathway. p38 MAPK stimulates the production of inflammatory cytokines, platelet aggregation and thrombosis. Renin-angiotensin-aldosterone system and ATII are also involved in the pathogenesis of pre-eclampsia and hemolysis, elevated liver enzymes, and low platelets (HELLP) syndrome. Serum levels of p38 MAPK are elevated in the HELLP syndrome. ACE2: Angiotensin converting enzyme 2; IL: Interleukin; TNF: Tumour necrosis factor; HELLP: Hemolysis, elevated liver enzymes, and low platelet count;ARDS: Acute respiratory distress syndrome. Solid black arrow- stimulation (positive feedback), Dashed black arrow- inhibition (negative feedback), blue arrow: Effects of p38 MAPK overexpression.

Automatic matches of the figure's words to Homo sapiens gene names (unchecked): AIMP2, MAS1, ACE2, MAPK1, MAPK3, MAPK11, MAPK12, MAPK13, MAPK14, MAPK8, MAPK9, MAPK10, CRK, GRAP2, AHSA1, POLDIP2, IL6, TNF, IL18
